# glucagon receptor
Class: G protein-coupled receptor
Family: Glucagon receptor family
Genes: human GCGR; mouse Gcgr; rat Gcgr

Ligands:
- Endogenous: glucagon [GCG|Gcg|Gcg] (agonist, full agonist, selective; pEC50 9.0; human; PMID 4305077)
- Approved drug: mazdutide (agonist; pKi 7.8; human)
- Approved drug: mazdutide (agonist, full agonist; pEC50 8.1; human)
- NNC1702 (agonist; pIC50 7.3; human; PMID 29300013)
- [125I]glucagon (human, mouse, rat) (agonist, full agonist; human)
- glucagon-(1-21) (agonist, full agonist; pEC50 6.0; rat; PMID 210180)
- glucagon-(1-6) (agonist, partial agonist; pEC50 4.0; rat; PMID 216670)
- retatrutide (agonist, full agonist, non-selective; pEC50 8.2; human; PMID 35985340)
- retatrutide (agonist, full agonist, non-selective; pKi 8.2; human; PMID 35985340)
- survodutide (agonist; pEC50 9.3; human; PMID 36356832)
- MK-0893 (allosteric modulator, negative, selective; pIC50 8.2; human; PMID 22708876)
- NNC0640 (allosteric modulator, negative; pIC50 7.2; human; PMID 28514451)
- BAY27-9955 (antagonist, selective; human; PMID 11719833)
- L-168,049 (antagonist, selective; pIC50 8.4; human; PMID 10085108)
- NNC 92-1687 (antagonist, selective; pKi 5.0; human; PMID 9857085)
- RVT-1502 (antagonist; pIC50 9.3; human)
- adomeglivant (antagonist, selective; pKi 8.2; human; PMID 26681715, 25656305)
- des-His1-[Glu9]glucagon-NH2 (antagonist, selective; pA2 7.2; rat; PMID 3035568, 2560175)
- des-His1-[Leu4-Glu9]glucagon-NH2 (antagonist; pIC50 8.7; rat; PMID 11532074)
- hGCGR antagonist (antagonist; pIC50 7.5; human; PMID 15713396)
- hGCGR antagonist (antagonist; pIC50 7.1; human; PMID 15561959)
- crotedumab (antibody, antagonist, selective; pKd 9.8-10.0; human; PMID 26020795)
- crotedumab (antibody, antagonist; pKd 10.1-10.5; mouse; PMID 26020795)
- crotedumab (antibody, antagonist; pKd 10.8; rat; PMID 26020795)
- crotedumab (antibody, antagonist; pKd 9.4-10.5; monkey; PMID 26020795)
- volagidemab (antibody, antagonist; pIC50 7.7; human)
- volagidemab (antibody, antagonist; pIC50 8.0; mouse)
- volagidemab (antibody, binding; pKB 8.8; human)
- volagidemab (antibody, binding; pKB 9.1; mouse)